Gab1: innate immunity interactions
Curated in InnateDB. Organism: Mus musculus.

Gab1 interacts with Ptpn11 (physical association). anti bait coimmunoprecipitation, skeletal muscle myoblast, myoblast cell line, PMID 18577518; affinity chromatography technology, PMID 12808090; affinity chromatography technology, PMID 15273746
Shc1 interacts with Gab1 (physical association). two hybrid, PMID 10871282; coimmunoprecipitation, fibroblast, embryonic fibroblast cell line, PMID 11707404; affinity chromatography technology, PMID 12808090